Category: secreted ligands
Organism: Homo sapiens
Source: GO Intercell, mainclass

Members (514):
- A0A2R8Y747, ADA2, ADCYAP1, ADIPOQ, ADM, ADM2, AGRP, AGT, AIMP1, ALKAL1, ALKAL2, AMBN, AMELX, AMH, ANG, ANGPT1, ANGPT2, ANGPTL3, ANGPTL8, APELA, APLN, APOA1, APOA2, APOB, APOE, APP, AREG, ARTN, ASIP, AVP, BAG6, BDNF, BGLAP, BMP1, BMP10, BMP15, BMP2, BMP3, BMP4, BMP5, BMP6, BMP7, BMP8A, BMP8B, BTC, C17orf99, C1QTNF12, C1QTNF4, C1QTNF9, C3
- C5, CALCA, CALCB, CARTPT, CCK, CCL1, CCL11, CCL13, CCL14, CCL15, CCL16, CCL17, CCL18, CCL19, CCL2, CCL20, CCL21, CCL22, CCL23, CCL24, CCL25, CCL26, CCL27, CCL28, CCL3, CCL3L1, CCL4, CCL4L1, CCL5, CCL7, CCL8, CCN3, CCN6, CD274, CD40LG, CD48, CD70, CD86, CDNF, CER1, CGA, CGB1, CGB2, CGB7, CGB8, CHGB, CHLSN, CKLF, CLCF1, CLEC11A
- CLU, CMTM1, CMTM2, CMTM3, CMTM5, CMTM7, CMTM8, CNTF, COLEC10, COPA, CORT, CRH, CRIPTO, CRIPTO3, CRLF1, CSF1, CSF2, CSF3, CSH1, CSH2, CSHL1, CSPG5, CTF1, CTSG, CX3CL1, CXCL1, CXCL10, CXCL11, CXCL12, CXCL13, CXCL14, CXCL16, CXCL2, CXCL3, CXCL5, CXCL6, CXCL8, CXCL9, DAND5, DEFB103B, DEFB104A, DEFB109B, DEFB110, DEFB114, DEFB130A, DEFB130B, DEFB133, DEFB4A, DKK1, DLL1
- DPP4, EBI3, EDA, EDN1, EDN2, EDN3, EFEMP1, EGF, ENDOU, ENHO, EPGN, EPO, EREG, ERFE, F2, F2RL2, FAM3B, FAM3C, FAM3D, FASLG, FBN1, FBN2, FBN3, FGF1, FGF10, FGF12, FGF16, FGF17, FGF18, FGF19, FGF2, FGF20, FGF21, FGF22, FGF23, FGF3, FGF4, FGF5, FGF6, FGF7, FGF8, FGF9, FLRT2, FLRT3, FLT3LG, FN1, FNDC5, FSHB, GAL, GALP
- GAS6, GAST, GCG, GDF1, GDF10, GDF11, GDF15, GDF2, GDF3, GDF5, GDF6, GDF7, GDF9, GDNF, GFER, GH1, GH2, GHRH, GHRL, GIP, GKN1, GMFG, GNRH1, GNRH2, GPHA2, GPHB5, GPI, GPR15LG, GREM1, GREM2, GRN, GRP, GUCA2A, HAMP, HBEGF, HCRT, HDGF, HDGFL3, HGF, HLA-C, HLA-E, HMGB1, HMGB2, HSP90AB1, HSPA1A, HSPA8, IAPP, ICOSLG, IFNA10, IFNA13
- IFNA14, IFNA16, IFNA17, IFNA2, IFNA21, IFNA4, IFNA5, IFNA6, IFNA7, IFNA8, IFNB1, IFNE, IFNG, IFNK, IFNL1, IFNL2, IFNL3, IFNL4, IFNW1, IGF1, IGF2, IGFBP2, IGFBP5, IGFBP7, IL10, IL11, IL12A, IL12B, IL13, IL15, IL16, IL17A, IL17B, IL17C, IL17D, IL17F, IL18, IL19, IL1A, IL1B, IL1F10, IL1RN, IL2, IL20, IL21, IL22, IL23A, IL24, IL25, IL26
- IL27, IL3, IL31, IL32, IL33, IL34, IL36A, IL36B, IL36G, IL36RN, IL37, IL4, IL5, IL6, IL7, IL9, INHA, INHBA, INHBB, INHBC, INHBE, INS, INS-IGF2, INSL3, INSL4, INSL5, INSL6, JAG1, KITLG, KL, KNG1, LACRT, LAMA5, LEFTY1, LEFTY2, LEP, LGALS1, LGALS3, LGALS9, LGI1, LHB, LIF, LRPAP1, LTA, LTB, LTBP1, MANF, MDK, METRN, METRNL
- MIA, MICA, MIF, MLN, MMRN2, MSMP, MSTN, NAMPT, NBL1, NDP, NECTIN2, NECTIN4, NENF, NGF, NMB, NODAL, NOG, NPFF, NPPA, NPPB, NPPC, NPVF, NPY, NRG1, NRG2, NRG3, NRG4, NRROS, NRTN, NTF3, NTF4, NTS, OGN, OSM, OSTN, OXT, PDGFA, PDGFB, PDGFC, PDGFD, PDYN, PENK, PF4, PF4V1, PGF, PGLYRP1, PLAU, PMCH, PMCHL1, PNOC
- POMC, PPBP, PPY, PRL, PRLH, PROK1, PSPN, PTH, PTHLH, PTN, PVR, PYY, PYY3, Q6UY13, QRFP, REG1A, REG3A, RELN, RETN, RETNLB, RLN1, RLN2, RLN3, S100A4, SCG2, SCGB3A1, SCT, SECTM1, SEMA3A, SEMA3B, SEMA3C, SEMA3D, SEMA3E, SEMA3F, SEMA3G, SEMA4C, SEMA4D, SEMA5A, SFRP2, SHH, SLURP1, SPP1, SPX, SST, STC1, STC2, TAFA1, TAFA2, TAFA3, TAFA4
- TAFA5, TFF1, TG, TGFA, TGFB1, TGFB2, TGFB3, THBS4, THNSL2, THPO, TIMP1, TNF, TNFRSF11B, TNFSF10, TNFSF11, TNFSF12, TNFSF13, TNFSF13B, TNFSF14, TNFSF15, TNFSF18, TNFSF4, TNFSF8, TNFSF9, TRH, TSHB, TSLP, TTR, UCN, UCN2, UCN3, ULBP1, ULBP2, UTS2, UTS2B, VEGFA, VEGFB, VEGFC, VEGFD, VGF, VIP, VSTM1, WNT1, WNT10A, WNT10B, WNT11, WNT16, WNT2, WNT2B, WNT3
- WNT3A, WNT4, WNT5A, WNT5B, WNT6, WNT7A, WNT7B, WNT8A, WNT8B, WNT9A, WNT9B, XCL1, XCL2, ZP3